Equation: taurine + pyruvate = sulfoacetaldehyde + L-alanine
Left side:
- taurine [taurine zwitterion]: CHEBI:507393; formula C2H7NO3S, charge 0; SMILES [NH3+]CCS(=O)(=O)[O-]
- pyruvate: CHEBI:15361; formula C3H3O3, charge -1; SMILES CC(=O)C(=O)[O-]
Right side:
- sulfoacetaldehyde [sulfonatoacetaldehyde]: CHEBI:58246; formula C2H3O4S, charge -1; SMILES O=CCS(=O)(=O)[O-]
- L-alanine [L-alanine zwitterion]: CHEBI:57972; formula C3H7NO2, charge 0; SMILES C[C@H]([NH3+])C(=O)[O-]
Reaction SMILES (left to right): [NH3+]CCS(=O)(=O)[O-].CC(=O)C(=O)[O-]>>[H]C(=O)CS(=O)(=O)[O-].C[C@H]([NH3+])C(=O)[O-]
Status: approved, chemically balanced.

Enzymes curated in Swiss-Prot (4 proteins, 4 organisms):
- Bilophila wadsworthia: tpa (Q9APM5; physiological direction left-to-right; experimental; PMID:11082195)
- Bilophila wadsworthia (strain 3_1_6): tpa (E5Y945; physiological direction left-to-right; experimental; PMID:30718429)
- Paracoccus denitrificans (strain Pd 1222): hpa/tpa (A1B9Z3; experimental; PMID:23603744)
- Rhodobacter capsulatus (strain ATCC BAA-309 / NBRC 16581 / SB1003): tpa (D5AKY0; by similarity)

Literature: PMID:11082195, PMID:11728723, PMID:12471498

Enzyme classification: EC 2.6.1.77, taurine--pyruvate aminotransferase
Gene Ontology function: GO:0031299 taurine:pyruvate transaminase activity
Cross-references: KEGG R05652; MetaCyc TAURINE-AMINOTRANSFERASE-RXN
Rhea entry RHEA:10420.
